ITGB3BP: pathway-derived functional interactions
Reactome functional interaction network. Organism: Homo sapiens.

ITGB3BP acts on [catalysis] MAPK8.
ITGB3BP is acted on by [catalysis, same complex, shared input] PLK1, SQSTM1, TRAF6.
ITGB3BP is acted on by [catalysis] APH1A, APH1B, CCNB1, CCNB2, CDK1, ESPL1, NCSTN, PSEN1, PSEN2, PSENEN.
ITGB3BP is acted on by [expression control] E2F4.
ITGB3BP is functionally linked, without direction, to [same complex, same reaction, shared input] CDC42, DIAPH2.
ITGB3BP is functionally linked, without direction, to [same complex, shared input] AHCTF1, AURKB, B9D2, BIRC5, BUB1, BUB1B, BUB3, CDC20, CDCA5, CDCA8, CENPA, CENPC, CENPE, CENPF, CENPH, CENPI, CENPK, CENPL, CENPM, CENPN, CENPO, CENPP, CENPQ, CENPS, CENPT, CENPU, CKAP5, CLASP1, CLASP2, CLIP1, DSN1, DYNC1H1, DYNC1I1, DYNC1I2, DYNC1LI1, DYNC1LI2, DYNLL1, DYNLL2, EML4, ERCC6L, H4C1, HJURP, INCENP, KIF18A, KIF2A, KIF2B, KIF2C, KNL1, KNTC1, MAD1L1, MAD2L1, MAPRE1, MIS12, MIS18A, MIS18BP1, NDC80, NDE1, NDEL1, NGF, NGFR, NPM1, NSL1, NUDC, NUF2, NUP107, NUP133, NUP160, NUP37, NUP43, NUP85, NUP98, OIP5, PAFAH1B1, PDS5A, PDS5B, PMF1, PPP1CC, RAD21, RANBP2, RANGAP1, RBBP4, RBBP7, RCC2, RPS27, RPS27A, RSF1, RUVBL1, SEC13, SEH1L, SGO1, SGO2, SKA1, SKA2, SMARCA5, SMC1A, SMC3, SPC24, SPC25, SPDL1, STAG1, STAG2, TAOK1, UBA52, UBB, UBC, WAPL, XPO1, ZW10, ZWILCH, ZWINT.
ITGB3BP is functionally linked, without direction, to [same complex] CENPW, CENPX.